Nucleoplasm;Vesicles
Organism: Homo sapiens
Source: HPA subcellular, main location

Members (124):
ABCA3, ACBD4, ACRBP, ANGPTL4, AP5B1, ARHGAP25, ATG12, ATP8B4, ATPSCKMT, AUP1, BCL7A, CACNA1H, CADPS2, CDCP1, CDKL1, CDKL3, CERS4, CHST7, CLEC16A, CRP, DIO2, DISP2, DPCD, DUSP22, EIF1AD, ELAVL4, ELFN2, ERGIC1, FAM110A, FAM186A, FAM78A, FAM98B, FBXO46, FBXW7, FEZF2, FNDC11, HOXA2, HSD17B6, IGDCC3, IGFBPL1, IL1R1, INKA1, IRX4, L3MBTL4, LAMTOR2, LGSN, LSM8, LYPD1, MAN1C1, MAN2B1
MATCAP1, MBD1, MED23, MEF2C, MMP7, MOSPD1, MTHFSD, NEK10, NFE2L3, NOS1AP, NUDT5, OLFML2A, PACRGL, PACSIN1, PAXIP1, PDZK1, PEF1, PELI3, PEX7, PIK3C2A, PLA2G15, PLPP6, POU2F2, PPARG, PPP1R3F, PSD3, PTPRC, RAB5A, RAD1, RBBP8NL, RFC3, RINL, RNF13, RPRD2, RRAGC, RUNX3, SAMD11, SEC13, SEC24B, SENP8, SIK2, SLC22A23, SLF2, SOS2, SOX30, SPECC1, SPINK9, SREBF2, ST14, STARD3
SV2C, SYT10, TMEM182, TMEM215, TNFSF4, TSPAN1, UBA7, UPF3A, VPS13D, VPS37C, VRK3, VSTM4, WDR83, XAGE5, XRCC2, ZFAND3, ZFYVE27, ZGLP1, ZIC5, ZNF133, ZNF215, ZNF341, ZNF581, ZNRF2